SynGO synapse annotation of Gna13
GO-CAM causal activity model. Organism: Mus musculus.
Rationale: Fig. 2. Gα13 proteins are required for GABA-B receptor-induced JNK phosphorylation. Fig. 3. Activation of the GABA-B receptor leads to Gα13 protein activation. Fig. 5. GABA-B receptor increases PSD95 phosphorylation and synaptic accumulation. Figure S5: Gα13 but not ERK1/2 is involved in GABA-B receptor-mediated PSD95 phosphorylation and dendrite accumulation in cerebellar granule neurons (CGNs). Fig. 6. Gα13 -JNK is involved in GABA-B receptor-mediated neuronal protection.. Experimental description: M&M: "Briefly, 7-day-old KunMing mice pups obtained from ..." "To generate a construct encoding the C-terminal Gα13 (amino acids 322 to 378), short complimentary oligonucleotides encoding the peptide sequences were obtained from the Gα13 cDNA, which was generously donated by P. Rondard (Institut de Génomique Fonctionnelle, France)."

Annotated activities:
1. activity of Gna13 [PMID 34665640]
   occurs in: postsynapse (part of cerebellum) [PMID 34665640]

Gene products: Gna13